ribose phosphorylation

Source: MetaCyc pathway diagram

Identifier: RIBOKIN-PWY

Processes:
1. α-D-ribofuranose => β-D-ribofuranose
2. β-D-ribofuranose <=> β-D-ribopyranose
   catalysed by: RbsD
3. ATP + α-D-ribofuranose => H+ + ADP + α-D-ribose 5-phosphate
   catalysed by: ribokinase [plastid stroma] (needs or is activated by K+ [plastid stroma], Mg2+ [plastid stroma]) (inhibited by ATP [plastid stroma]); RbsK (needs or is activated by K+, Mg2+, phosphate)
